dodecanoyl-CoA + glycine = N-dodecanoylglycine + CoA + H(+)
Rhea reaction RHEA:64256

Left side:
- dodecanoyl-CoA [lauroyl-CoA(4−)]: CHEBI:57375; formula C33H54N7O17P3S, charge -4; SMILES CCCCCCCCCCCC(=O)SCCNC(=O)CCNC(=O)[C@H](O)C(C)(C)COP(=O)([O-])OP(=O)([O-])OC[C@H]1O[C@@H](n2cnc3c(N)ncnc32)[C@H](O)[C@@H]1OP(=O)([O-])[O-]
- glycine [glycine zwitterion]: CHEBI:57305; formula C2H5NO2, charge 0; SMILES [NH3+]CC(=O)[O-]
Right side:
- N-dodecanoylglycine [N-dodecanoylglycinate]: CHEBI:142678; formula C14H26NO3, charge -1; SMILES CCCCCCCCCCCC(=O)NCC(=O)[O-]
- CoA [coenzyme A(4−)]: CHEBI:57287; formula C21H32N7O16P3S, charge -4; SMILES CC(C)(COP(=O)([O-])OP(=O)([O-])OC[C@H]1O[C@@H](n2cnc3c(N)ncnc32)[C@H](O)[C@@H]1OP(=O)([O-])[O-])[C@@H](O)C(=O)NCCC(=O)NCCS
- H(+) [hydron]: CHEBI:15378; formula H, charge 1; SMILES [H+]
Reaction SMILES (left to right): CCCCCCCCCCCC(=O)SCCNC(=O)CCNC(=O)[C@H](O)C(C)(C)COP(=O)([O-])OP(=O)([O-])OC[C@H]1O[C@@H](N2C=NC3=C2N=CN=C3N)[C@H](O)[C@@H]1OP(=O)([O-])[O-].[NH3+]CC(=O)[O-]>>CCCCCCCCCCCC(=O)NCC(=O)[O-].CC(C)(COP(=O)([O-])OP(=O)([O-])OC[C@H]1O[C@@H](N2C=NC3=C2N=CN=C3N)[C@H](O)[C@@H]1OP(=O)([O-])[O-])[C@@H](O)C(=O)NCCC(=O)NCCS.[H+]
Status: approved, chemically balanced.
Gene Ontology function: GO:0047961 glycine N-acyltransferase activity
Specific form of: a fatty acyl-CoA + glycine = an N-(fatty acyl)-glycine + CoA + H(+) (RHEA:64244)

Enzymes curated in Swiss-Prot (1 proteins, 1 organisms):
- Homo sapiens (Human): GLYATL2, Glycine N-acyltransferase-like protein 2 (Q8WU03; experimental; PMID:20305126)

Literature: PMID:20305126
